A human disease entry

[Genes]
  (EHT) PTGIS (prostaglandin I2 synthase)
  (EHT) AGTR1 (angiotensin II receptor type 1)
  (EHT) ADD1 (adducin 1)
  (EHT) AGT (angiotensinogen)
  (EHT) ECE1 (endothelin converting enzyme 1)
  (EHT) CYP3A5 (cytochrome P450 family 3 subfamily A member 5)
  (EHT) NOS3 (nitric oxide synthase 3)
  (EHT) GNB3 (G protein subunit beta 3)
  NR3C2 (nuclear receptor subfamily 3 group C member 2)
  (GRA) CYP11B2 (cytochrome P450 family 11 subfamily B member 2)
  (GRA) CYP11B1 (cytochrome P450 family 11 subfamily B member 1)
  (AME) HSD11B2 (hydroxysteroid 11-beta dehydrogenase 2)
  (LIDLS) SCNN1B (sodium channel epithelial 1 subunit beta)
  (LIDLS) SCNN1G (sodium channel epithelial 1 subunit gamma)
  (LIDLS) SCNN1A (sodium channel epithelial 1 subunit alpha)

[Pathways]
  Aldosterone synthesis and secretion (hsa04925)
  Aldosterone-regulated sodium reabsorption (hsa04960)

[Networks]
  Cytoskeleton in neurons (nt06541)

[Drugs]
  Methyldopa
  Clonidine hydrochloride
  Guanfacine hydrochloride
  Mecamylamine hydrochloride
  Prazosin hydrochloride
  Doxazosin mesylate
  Hydralazine hydrochloride
  Minoxidil
  Methyldopa and hydrochlorothiazide
  Clonidine and chlorthalidone
  Hydrochlorothiazide
  Chlorothiazide
  Methyclothiazide
  Chlorthalidone
  Indapamide
  Furosemide
  Torsemide
  Spironolactone
  Eplerenone
  Hydrochlorothiazide and triamterene
  Spironolactone and hydrochlorothiazide
  Amiloride hydrochloride and hydrochlorothiazide
  Phenoxybenzamine hydrochloride
  Diltiazem hydrochloride
  Pindolol
  Propranolol hydrochloride
  Nadolol
  Metoprolol tartrate
  Metoprolol succinate
  Atenolol
  Acebutolol hydrochloride
  Betaxolol hydrochloride
  Bisoprolol fumarate
  Esmolol hydrochloride
  Nebivolol hydrochloride
  Labetalol hydrochloride
  Carvedilol
  Carvedilol phosphate
  Propranolol hydrochloride and hydrochlorothiazide
  Nadolol and bendroflumethiazide
  Metoprolol and hydrochlorothiazide
  Bisoprolol fumarate and hydrochlorothiazide
  Atenolol and chlorthalidone
  Amlodipine besylate
  Amlodipine benzoate
  Felodipine
  Isradipine
  Nicardipine hydrochloride
  Nifedipine
  Nisoldipine
  Clevidipine
  Levamlodipine maleate
  Amlodipine and celecoxib
  Verapamil hydrochloride
  Captopril
  Enalapril maleate
  Lisinopril
  Perindopril erbumine
  Ramipril
  Quinapril hydrochloride
  Benazepril hydrochloride
  Fosinopril sodium
  Trandolapril
  Moexipril hydrochloride
  Captopril and hydrochlorothiazide
  Enalapril maleate and hydrochlorothiazide
  Hydrochlorothiazide and lisinopril
  Quinapril hydrochloride and hydrochlorothiazide
  Benazepril hydrochloride and hydrochlorothiazide
  Fosinopril and hydrochlorothiazide
  Moexipril hydrochloride and hydrochlorothiazide
  Perindopril and amlodipine
  Trandolapril and verapamil hydrochloride
  Amlodipine and benazepril
  Losartan potassium
  Eprosartan mesylate
  Valsartan
  Irbesartan
  Candesartan cilexetil
  Telmisartan
  Olmesartan medoxomil
  Azilsartan medoxomil
  Azilsartan kamedoxomil
  Losartan potassium and hydrochlorothiazide
  Eprosartan mesylate and hydrochlorothiazide
  Valsartan and hydrochlorothiazide
  Irbesartan and hydrochlorothiazide
  Candesartan cilexetil and hydrochlorothiazide
  Telmisartan and hydrochlorothiazide
  Olmesartan medoxomil and hydrochlorothiazide
  Azilsartan medoxomil and chlorthalidone
  Valsartan and amlodipine besilate
  Amlodipine besylate and olmesartan medoxomil
  Telmisartan and amlodipine besilate
  Amlodipine, valsartan and hydrochlorothiazide
  Olmesartan medoxomil, amlodipine besylate and hydrochlorothiazide
  Nebivolol and valsartan
  Aliskiren fumarate
  Aliskiren hemifumarate and hydrochlorothiazide
  Amlodipine besilate and atorvastatin calcium
  Terazosin hydrochloride anhydrous
  Enalaprilat
  Methyldopate hydrochloride

The disease described above: High blood pressure
KEGG disease H01633
Also called: Hypertension
Category: Cardiovascular disease

High blood pressure (hypertension) is the most frequent classic cardiovascular risk factor and accounts for a large proportion of cardiovascular mortality, the main cause of death worldwide. Hypertension is generally classified as primary (essential) or secondary. Essential hypertension (EHT) is the most common diagnosis in this disease, suggesting that a monocausal etiology has not been identified. However, a number of risk factors associated with EHT have also been identified such as age, sex, demographic, environmental, genetic, and vascular factors. Secondary hypertension generally has an earlier age at onset, no family history, and a clear cause such as a renal or endocrine disorder, or an iatrogenic trigger, such as use of oral contraceptives. Blood pressure is a heritable trait; an estimated 30% of variance in blood pressure relates to genetic factors. Understanding of the genetic architecture of traits has progressed in rare mendelian hypertensive phenotypes, such as Gordon's syndrome and Liddle syndrome (LIDLS).

[Subgroups]
  Essential hypertension (EHT)
  Glucocorticoid-remediable aldosteronism (GRA)
  Apparent mineralocorticoid excess syndrome (AME)
  Gordon syndrome
  Liddle syndrome

[Classification]
  Human diseases in ICD-11 classification > 11 Diseases of the circulatory system > Hypertensive diseases > BA00  Essential hypertension
  Pathway-based classification of diseases > Cellular process > nt06541  Cytoskeleton in neurons

[Cross-references]
  ICD-11: BA00
  MeSH: D006973
  OMIM: 145500 605115

[References]
  Poulter NR et al. Hypertension. Lancet 386:801-12 (2015) doi:10.1016/S0140-6736(14)61468-9
  Singh M et al. Molecular genetics of essential hypertension. Clin Exp Hypertens 38:268-77 (2016) PMID:27028574 [gene, env_factor]
  Ehret GB and Caulfield MJ. Genes for blood pressure: an opportunity to understand hypertension. Eur Heart J 34:951-61 (2013) doi:10.1093/eurheartj/ehs455
  Nakayama T et al. Splicing mutation of the prostacyclin synthase gene in a family associated with hypertension. Biochem Biophys Res Commun 297:1135-9 (2002) PMID:12372404 [PTGIS]
  Kobashi G et al. A1166C variant of angiotensin II type 1 receptor gene is associated with severe hypertension in pregnancy independently of T235 variant of angiotensinogen gene. J Hum Genet 49:182-186 (2004) PMID:15042429 [AGTR1]
  Manunta P et al. Adducin polymorphism affects renal proximal tubule reabsorption in hypertension. Hypertension 33:694-7 (1999) PMID:10024330 [ADD1]
  Jeunemaitre X et al. Molecular basis of human hypertension: role of angiotensinogen. Cell 71:169-80 (1992) PMID:1394429 [AGT]
  Funke-Kaiser H et al. Differential binding of transcription factor E2F-2 to the endothelin-converting enzyme-1b promoter affects blood pressure regulation. Hum Mol Genet 12:423-33 (2003) PMID:12566389 [ECE1]
  Kuehl P et al. Sequence diversity in CYP3A promoters and characterization of the genetic basis of polymorphic CYP3A5 expression. Nat Genet 27:383-91 (2001) PMID:11279519 [CYP3A5]
  Jachymova M et al. Association of the Glu298Asp polymorphism in the endothelial nitric oxide synthase gene with essential hypertension resistant to conventional therapy. Biochem Biophys Res Commun 284:426-30 (2001) PMID:11394896 [NOS3]
  Siffert W et al. Association of a human G-protein beta3 subunit variant with hypertension. Nat Genet 18:45-8 (1998) PMID:9425898 [GNB3]
  Geller DS et al. Activating mineralocorticoid receptor mutation in hypertension exacerbated by pregnancy. Science 289:119-23 (2000) PMID:10884226 [NR3C2]
